4-dimethylaminobenzylamine
Oryctolagus cuniculus, Comparative Toxicogenomics Database, MeSH C035815

Interactions in context:
- MAOB protein results in increased oxidation of 4-dimethylaminobenzylamine (PMID 6814441)
